PARP2 (poly (ADP-ribose) polymerase 2)
Signalling relations curated in SPIKE. Organism: Homo sapiens.

Upstream: DSB activates (+) PARP2 by physical interaction [Polo 2010, PMID 20693977]
Upstream: SSB activates (+) PARP2 by physical interaction [Polo 2010, PMID 20693977]
Downstream: PARP2 inhibits (-) TOP1-3'ssDNA by physical interaction, acting on TOP1 [D'Onofrio 2010, PMID 20875401]
Interacts with: CENPB (IP) [PMID 16713569]